Pathway figure: Proposed signaling pathway(s) responsible for SiNPs-induced endothelial barrier injury based on the present study and published literatures
Paper: Silica nanomaterials induce organ injuries by Ca2+-ROS-initiated disruption of the endothelial barrier and triggering intravascular coagulation. De-Ping Wang, et al. Part Fibre Toxicol. 2020;17:12. PMC7087393, Fig. 12
Candidate Mus musculus genes, from OCR of the figure and alias matching: Ctnnb1, Src, Ve

Caption: Proposed signaling pathway(s) responsible for SiNPs-induced endothelial barrier injury based on the present study and published literatures. In brief, SiNPs activate CRAC channels at the extracellular side and lead to Ca2+ influx (endocytosed SiNPs might also affect the CRAC channel and other proteins from the intracellular side); Ca2+ influx induces Ca2+ release from the endoplasmic reticulum (ER) via a Ca2+-induced Ca2+ release (CICR) mechanism; Ca2+ influx and Ca2+ release lead to [Ca2+]i elevation; elevated [Ca2+]i activates calpain and convert xanthine dehydrogenase (XD) to xanthine oxidase (XO), and XO catalyzes ROS generation; ROS mediates activation of Src family kinase, and activated Src induces VE-cadherin phosphorylation at the Y731 site and leads to VE-cadherin internalization and degradation and F-actin re-assembly, and finally leads to failure of endothelial barrier. Subsequent macrophage infiltration occurs across the inter-endothelial gap due to the injury. In this signaling chain, MY58483 inhibits CRAC channels and PP1 suppresses Src, and thus together ameliorate SiNPs-induced endothelial barrier injury. In addition, the endothelial toxicity of SiNPs may also lead to endothelial death/exfoliation and collagen exposure, thus trigger the contact pathway of coagulation in the blood vessels (not shown)
